L-methionine biosynthesis via de novo pathway in Vibrio campbellii (strain ATCC BAA-1116)

Class: Amino-acid biosynthesis

Sub-pathway: L-methionine from L-homocysteine (MetE route)
Step 1 of 1: 5-methyltetrahydropteroyltriglutamate--homocysteine methyltransferase, gene metE (VIBHAR_02772), UniProt A7MRX1, EC 2.1.1.14
  5-methyltetrahydropteroyltri-L-glutamate + L-homocysteine = tetrahydropteroyltri-L-glutamate + L-methionine [RHEA:21196]
  Cofactors: Zn(2+)
  Function: Catalyzes the transfer of a methyl group from 5-methyltetrahydrofolate to homocysteine resulting in methionine formation.
  Evidence for the pathway: by sequence model

Sub-pathway: O-succinyl-L-homoserine from L-homoserine
Step 1 of 1: Homoserine O-succinyltransferase, gene metAS (VIBHAR_02491), UniProt A7N0F0, EC 2.3.1.46
  L-homoserine + succinyl-CoA = O-succinyl-L-homoserine + CoA [RHEA:22008]
  Location: Cytoplasm
  Evidence for the pathway: by sequence model
